NDST2 (N-deacetylase/N-sulfotransferase (heparan glucosaminyl) 2)
Signalling relations curated in SPIKE. Organism: Homo sapiens.

- Interacts with: SULT1E1 (Y2H) [PMID 16189514]